MIMT1 (Homo sapiens): relations recorded in Comparative Toxicogenomics Database

MIMT1 is affected by valproic acid [PMID 29154799].